# TP73 (tumor protein p73)

Organism: Homo sapiens
Source: HTRIdb
Content: experimentally verified transcription factor binding to human genes, grouped by technique and paper

Chromatin Immunoprecipitation coupled with microarray, PMID 19558638 (225):
A1BG, ABCA5, ABCB4, ACF, ACP3, ADAMTS10, ADGRG1, AGBL4, AGTR2, ALDH3A2, ALDH3B1, ANGPTL1, ANOS1, AQP2, ARRDC3, ASB7, B3GALT1, BATF3, BAZ1A, BDNF, BIN1, BPIFB2, BRMS1, C1orf167, C22orf31,
CATSPERB, CC2D2A, CCDC177, CCIN, CCL23, CD14, CD177, CD36, CDX4, CFP, CHD8, CIMAP1C, CLU, CNGB1, CNGB3, COL12A1, CPN2, CRYGB, CTBS, DAP3, DEFB129, DNAH8, DNAJC6, DSCAM, DYNLL1,
EBF2, EDA2R, EFCAB3, EGLN2, ELAVL4, EMCN, EOLA1, ERCC6L2, ERVFRD-2, ETF1, EVC2, FAM13C, FAM167A-AS1, FAM187B, FAM3B, FAM87B, FATE1, FBXW4P1, FCHO1, FCN2, FEZ1, FGF5, FKSG49, FOXA1, FRAS1,
FSIP2, GDF1, GDF10, GIMAP5, GPBAR1, GPR22, GPR34, GPR62, GPRASP2, GREM2, GSTA4, HAPLN3, HDDC3, HEATR1, HNRNPA3, HSPA1A, HSPB7, HUS1B, IFNW1, IFT56, IL37, IQCN, IVL, JAM3, KCNG4,
KLF1, KMT2E, KRIT1, KRT25, KRT33B, KRT6C, KRTAP13-4, KRTAP20-1, KRTAP6-1, KSR2, LCE1B, LCTL, LGSN, LHCGR, LHFPL7, LINC00114, LINC00314, LINC00671, LINC02076, LINC02363, LYZL6, MAGEA2, MAGEA6, MAP1A, METTL17,
MFAP4, MFRP, MICU1, MIDN, MLH3, MPDZ, MPP2, MSLN, MSN, MYLK, MYNN, MYO7A, NAV2, NCBP3, NELL2, NMBR, NOXO1, NPC1L1, NRTN, OR10A6, OR1S2, OR2D2, OR2T6, OR4X2, OR51A2,
OR51B6, OR5B17, P2RY10, PCDHB3, PCP4, PDE7B, PFKL, PGAM2, PGM3, POU2F3, PRB3, PRB4, PSKH2, PSMD13, PTPN22, PTPRJ, PTPRO, PUM3, RAB42, RANBP6, RBP5, RGR, RHBDL1, RIMBP3, RIOX1,
RMND1, RNASE6, RPH3AL, RREB1, RTN4RL2, SATB2-AS1, SCARF1, SCN3A, SERPINA4, SERPINB10, SETD1B, SGSM1, SIGLEC5, SLC12A1, SLC1A2, SLC28A1, STAC3, STAM, STAP1, STAT6, STK31, SYT14, TAS2R1, TCF7, TEKT1,
TET1, TF, TLR6, TMPRSS11E, TMPRSS15, TNNT1, TPRX1, TRIM29, TRIM67, TRPV2, TSPAN10, TSPEAR-AS2, TSSK3, TWIST1, ULBP2, VANGL1, VANGL2, VIT, WNT7B, XKRX, ZNF266, ZNF343, ZNF496, ZNF519, ZSCAN32

Chromatin Immunoprecipitation coupled with microarray, PMID 21245298 (152):
NECTIN1, S100A2, PRKCE, PTPRM, KPNA1, BICD2, CHD2, HS6ST2, FILIP1L, FBXO32, CD70, UQCC1, GPC3, NLGN1, PARN, SHROOM3, AEN, FAF1, KCTD1, ABCB9, DHX37, FST, KCNC2, IER5, PCDH7,
PCNA, TMEM183A, GNAQ, ANKRD10, SIPA1L1, SYT8, SLC16A10, VTI1A, HAAO, BNC2, PRKAG2, TRIM55, PCNX1, RGS7, NR1I2, NMU, RFX3, CCNG2, TGFA, ZNF365, MYO3B, CCDC51, PTK2, CREBBP, PGPEP1,
ATF3, DTWD1, MYOM1, FBLN1, RECK, ADAMTS3, NOS1AP, ADCY9, PDGFC, IFNAR1, GDNF, RPS27L, HIGD1A, PTPN14, ALDH3A1, SMARCB1, ACSF3, GALK2, ATL1, SRSF3, CDKN1A, CERS6, ADORA2B, FAM20A, ARHGAP5,
SNCA, ASTN2, CYP3A7, MLH1, TRIM22, EDN2, SBF2, GSN, APBB2, KAT2B, ANK1, CAMK2D, MTHFD1L, EEA1, ACTN1, BAX, RRAD, PCCA, PCNX2, DDB2, BTG4, LTBP1, BCAS3, PARD3B, KCNN3,
KRT80, TIPE1, FAT1, STARD4, CDKAL1, CHST12, CPN1, PMVK, NEDD4L, METTL8, TCF7L2, PTGFRN, CAMTA1, WDR20, ZMAT3, MYO1A, GTPBP3, PHF14, MS4A12, NOTCH1, HSD17B3, CA12, RBPJ, AEBP2, RRM2B,
IRF2BP2, CHRNA6, CDC42EP3, TNFAIP8, LATS2, TRPM1, PHLDA3, NHS, COL4A1, PPFIBP1, ATOSA, GARNL3, WNK1, SYNE1, XXYLT1, GADD45A, DCUN1D3, PUM1, ERBB4, EIF2AK3, ARHGAP25, KCNMA1, NR6A1, KIAA1958, SNX5,
SUSD1, PSTPIP2

Chromatin Immunoprecipitation, PMID 19861536 (6):
FASN, ADA, POLD2, CDK1, CCND3, CDC25C
